Text mining of the figure suggests these Homo sapiens genes: TLR3, IRF3, TYK2, JAK2, IRF9, STAT2
Text mining of the figure suggests these Mus musculus genes: Tlr3, Rig1, Irf3, Rf, Tyk2, Jak2, Irf9, Stat2

Caption: IFN signaling pathway in alarmed innate immunity and its evasion by SARS-COV-2 virus. The virus generally invades permissible cells via ACE2 receptors causing infection. The viral RNA after being recognized by TLR3 or MDA5/RIG1, triggers signaling pathways engaging TRAF3, TBK1, IKɛK which phosphorylates and activates IRFs and NF-κB leading to stimulation of the type I IFN. Sensitization of IFNAR by IFN upregulates the expression of ISGs and proteins that potentially contribute in anti-viral functions. However, various structural and non-structural SARS-COV-2 proteins along with accessory proteins have been identified that manipulate the IFN signaling and cause multi-pronged inhibition which suppresses IFN signaling increasing viral replication and severity. IFN interferon, TLR yoll like receptor, ACE2 angiotensin converting enzyme 2, IFNAR interferon-alpha/beta receptor alpha chain, TYK2 tyrosine kinase 2, TBK1 TANK-binding kinase 1, TRAF: ORF open reading frames of SARS-CoV-2, IKKε IkB kinase ε, STAT signal transducers and activators of transcription, RIG-I-like receptor dsRNA helicase enzyme, MDA5 melanoma differentiation-associated, ISG interferon-stimulated genes, ISRE: ORF open reading frames, Nsp non-structural proteins, NF-kB nuclear factor kappa light chain enhancer of activated B cells, TNF receptor-associated factor, PRR pattern recognition receptors, PAMP pathogen-associated molecular patterns
Paper: Molecular Insights into the Crosstalk Between Immune Inflammation Nexus and SARS-CoV-2 Virus. Pritha Bose, et al. Curr Microbiol. 2021;78(11):3813-3828. PMC8456397, F2
Pathway figure: Molecular Insights into the Crosstalk Between Immune Inflammation Nexus and SARS-CoV-2 Virus
